Pathway: pectin degradation
Organism: Salmonella paratyphi C (strain RKS4594)

Class: Glycan metabolism

Sub-pathway: 2-dehydro-3-deoxy-D-gluconate from pectin
Step 4 of 5: 4-deoxy-L-threo-5-hexosulose-uronate ketol-isomerase, gene kduI (SPC_3077), UniProt C0PXK7, EC 5.3.1.17
  5-dehydro-4-deoxy-D-glucuronate = 3-deoxy-D-glycero-2,5-hexodiulosonate [RHEA:23896]
  Cofactors: Zn(2+)
  Evidence for the pathway: by sequence model
